Chorismate Synthesis

Functional roles, each with the reactions it catalyses.

Arogenate dehydrogenase (EC 1.3.1.43)
  rxn00525: NAD + Pretyrosine => NADH + CO2 + L-Tyrosine
  rxn00526: NADP + Pretyrosine => NADPH + CO2 + L-Tyrosine
2-keto-3-deoxy-D-arabino-heptulosonate-7-phosphate synthase I alpha (EC 2.5.1.54)
  rxn01332: H2O + Phosphoenolpyruvate + D-Erythrose4-phosphate => Phosphate + DAHP
2-keto-3-deoxy-D-arabino-heptulosonate-7-phosphate synthase I beta (EC 2.5.1.54)
  rxn01332: H2O + Phosphoenolpyruvate + D-Erythrose4-phosphate => Phosphate + DAHP
2-keto-3-deoxy-D-arabino-heptulosonate-7-phosphate synthase II (EC 2.5.1.54)
  rxn01332: H2O + Phosphoenolpyruvate + D-Erythrose4-phosphate => Phosphate + DAHP
3,7-dideoxy-D-threo-hepto-2, 6-diulosonate synthase (EC 4.2.3.-)
  rxn02212: DAHP => Phosphate + 5-Dehydroquinate
3-dehydroquinate synthase (EC 4.2.3.4)
  rxn02212: DAHP => Phosphate + 5-Dehydroquinate
3-dehydroquinate dehydratase I (EC 4.2.1.10)
  rxn02213: 5-Dehydroquinate <=> H2O + 3-Dehydroshikimate
3-dehydroquinate dehydratase II (EC 4.2.1.10)
  rxn02213: 5-Dehydroquinate <=> H2O + 3-Dehydroshikimate
Quinate/shikimate 5-dehydrogenase I delta (EC 1.1.1.25)
  rxn01740: NADP + Shikimate <=> NADPH + H+ + 3-Dehydroshikimate
Shikimate 5-dehydrogenase I alpha (EC 1.1.1.25)
  rxn01740: NADP + Shikimate <=> NADPH + H+ + 3-Dehydroshikimate
Shikimate 5-dehydrogenase I gamma (EC 1.1.1.25)
  rxn01740: NADP + Shikimate <=> NADPH + H+ + 3-Dehydroshikimate
Shikimate/quinate 5-dehydrogenase I beta (EC 1.1.1.282)
  rxn01740: NADP + Shikimate <=> NADPH + H+ + 3-Dehydroshikimate
Quinate/shikimate dehydrogenase [Pyrroloquinoline-quinone] (EC 1.1.99.25)
  rxn01364: Pyrroloquinoline-quinone + Quinate => 5-Dehydroquinate + PQQH2
Shikimate kinase I (EC 2.7.1.71)
  rxn01739: ATP + Shikimate <=> ADP + H+ + 3-phosphoshikimate
Shikimate kinase II (EC 2.7.1.71)
  rxn01739: ATP + Shikimate <=> ADP + H+ + 3-phosphoshikimate
Shikimate kinase III (EC 2.7.1.71)
  rxn01739: ATP + Shikimate <=> ADP + H+ + 3-phosphoshikimate
5-Enolpyruvylshikimate-3-phosphate synthase (EC 2.5.1.19)
  rxn02476: Phosphoenolpyruvate + 3-phosphoshikimate <=> Phosphate + 5-O--1-Carboxyvinyl-3-phosphoshikimate
Chorismate synthase (EC 4.2.3.5)
  rxn01255: 5-O--1-Carboxyvinyl-3-phosphoshikimate => Phosphate + Chorismate
Chorismate mutase (EC 5.4.99.5)
  rxn01256: Chorismate => Prephenate
Chorismate mutase II (EC 5.4.99.5)
  rxn01256: Chorismate => Prephenate
Chorismate mutase III (EC 5.4.99.5)
  rxn01256: Chorismate => Prephenate
Periplasmic chorismate mutase I precursor (EC 5.4.99.5)
  rxn01256: Chorismate => Prephenate
Prephenate dehydratase (EC 4.2.1.51)
  rxn01000: H+ + Prephenate => H2O + CO2 + Phenylpyruvate
2-Keto-3-deoxy-D-manno-octulosonate-8-phosphate synthase (EC 2.5.1.55)
  rxn02331: H2O + Phosphoenolpyruvate + D-Arabinose5-phosphate => Phosphate + 3-Deoxy-D-manno-octulosonate8-phosphate
Cyclohexadienyl dehydrogenase (EC 1.3.1.12)(EC 1.3.1.43)
  rxn01268: NAD + Prephenate => NADH + CO2 + p-hydroxyphenylpyruvate
  rxn01269: NADP + Prephenate => NADPH + CO2 + p-hydroxyphenylpyruvate
Prephenate and/or arogenate dehydrogenase (unknown specificity) (EC 1.3.1.12)(EC 1.3.1.43)
  rxn01268: NAD + Prephenate => NADH + CO2 + p-hydroxyphenylpyruvate
  rxn01269: NADP + Prephenate => NADPH + CO2 + p-hydroxyphenylpyruvate
Prephenate dehydrogenase (EC 1.3.1.12)
  rxn01268: NAD + Prephenate => NADH + CO2 + p-hydroxyphenylpyruvate
  rxn01269: NADP + Prephenate => NADPH + CO2 + p-hydroxyphenylpyruvate

Class: Amino Acids and Derivatives > Aromatic amino acids and derivatives